MNXR168422: reaction in the MetaNetX namespace

Reaction: diphosphate + 3-hydroxy-9-oxo-9,10-seco-chola-1,3,5-trien-22-oyl-CoA + AMP = 3-hydroxy-9-oxo-9,10-seco-chola-1,3,5-trien-22-oate + ATP + CoA
Mass and charge balanced.

The same reaction in each source database:
- Rhea 43876: 3-hydroxy-9-oxo-9,10-seco-chola-1,3,5-trien-22-oate + ATP + CoA = 3-hydroxy-9-oxo-9,10-seco-chola-1,3,5-trien-22-oyl-CoA + AMP + diphosphate
